# Osteoprotegerin complex
Organism: Homo sapiens
Complex Portal accession: CPX-4663
Also called: Tumor necrosis factor receptor superfamily member 11B complex; Osteoprotegerin dimer; OPG; OPT; OCIF; Osteoclastogenesis inhibitory factor complex
Assembly: Homodimer

A soluble decoy receptor for osteoclastogenic cytokine TNFSF11/RANKL (O14788). Binding of osteoprotegerin to cytokine TNFSF11 prevents the cytokine from binding its receptor TNFRSF11A/RANK (Q9Y6Q6) and thus inhibits osteoclastogenesis. Bone homeostasis seems to depend on the local ratio between cytokine and decoy receptor. Osteoprotegerin may also play a role in preventing arterial calcification. Plays some as yet to-be-defined role in mammary gland physiology and hormone-driven epithelial proliferation during pregnancy and may act as a protective factor in bone microenvironment by preventing breast cancer-induced bone loss and reducing intra-osseous tumour growth. Also possible decoy receptor for pro-apoptotic cytokine TNFSF10/TRAIL (P50591) which competes with TNFSF11 and releases the inhibition of osteoclastogenesis. In vitro, binding affinity is 500x higher for TNFSF11 than TNFSF10. Binding of osteoprotegerin to TNFSF10 appears to contribute to tumour growth of breast cancer cells and progression at the primary tumour site.

Properties: Monomeric TNFRSF11B can form both a Cys-400 disulfide-linked covalent dimer and a heparan-sulfate (HS)-induced non-covalent dimer. The covalent dimer involves intermolecular hydrophobic interactions located in Death Domain 1 (DD1) and its tail domain. The HS-induced dimer involves both electrostatic interactions between HS and its DD2 and tail domains, and intermolecular hydrophobic interactions located in its DD1 and tail domains. Binding to its ligand TNFSF11/RANKL via cysteine-rich domains CRD2 and CRD3 enhances dimerisation in CRD2, DD1 and its tail domains. MW approximately 120 kD

Gene Ontology: extracellular region (GO:0005576); negative regulation of osteoclast differentiation (GO:0045671); receptor decoy activity (GO:0140319); heparin binding (GO:0008201); tumor necrosis factor receptor superfamily binding (GO:0032813); receptor complex (GO:0043235)

Components:
TNFRSF11B (Tumor necrosis factor receptor superfamily member 11B, UniProt O00300), 2 copies

Ligands: Heparan sulfate (CHEBI:142520); P50591 (TNFSF10, Tumor necrosis factor ligand superfamily member 10)
Disease: Juvenile Paget disease [MONDO:0009394]: a very rare form of Paget disease of the bone characterized by a general increase in bone turnover with increased bone resorption and deposition, resulting in cortical and trabecular thickening, and clinically presenting as progressive skeletal deformities, growth impairment, fractures, vertebral collapse, skull enlargement and sensorineural hearing loss.; Breast cancer [MONDO:0007254]: a primary or metastatic malignant neoplasm involving the breast. The vast majority of cases are carcinomas arising from the breast parenchyma or the nipple. Malignant breast neoplasms occur more frequently in females than in males.; Osteoporosis [EFO:0003882]: a condition of reduced bone mass, with decreased cortical thickness and a decrease in the number and size of the trabeculae of cancellous bone (but normal chemical composition), resulting in increased fracture incidence. Osteoporosis is classified as primary (Type 1, postmenopausal osteoporosis; Type 2, age-associated osteoporosis; and idiopathic, which can affect juveniles, premenopausal women, and middle-aged men) and secondary osteoporosis (which results from an identifiable cause of bone mass loss).
Evidence: biological system reconstruction evidence based on inference from background scientific knowledge used in manual assertion (ECO:0005547)
References: PMID 9603945, PMID 22664871, PMID 10952716, PMID 23039992, PMID 30254073, PMID 27697839, PMID 30621730, PMID 9168977